IGLC2: pathway-derived functional interactions
Reactome functional interaction network. Organism: Homo sapiens.

IGLC2 acts on [catalysis, same complex, shared input] VAV2, VAV3.
IGLC2 acts on [catalysis] C2, C4A, C4B, GAB2, GRAP2, ITK, LAT, LAT2, LCP2, PRKCQ, RAC1, SHC1, TEC.
IGLC2 acts on and is acted on by [activation, catalysis, same complex, shared input] C1QA, C1QB, C1QC.
IGLC2 acts on and is acted on by [catalysis, same complex, shared input] BLNK, BTK, CD247, CD3G, CD79A, CD79B, FCGR1A, FCGR2A, FCGR3A, GRB2, IGHD, IGHG1, IGHG2, IGHG3, IGHG4, IGHM, IGHV, IGHV1-2, IGHV1-46, IGHV1-69, IGHV2-5, IGHV2-70, IGHV3-11, IGHV3-13, IGHV3-23, IGHV3-30, IGHV3-33, IGHV3-48, IGHV3-53, IGHV3-7, IGHV3-9, IGHV4-34, IGHV4-39, IGHV4-59, IGHV7-81, IGLV1-40, IGLV1-44, IGLV1-47, IGLV1-51, IGLV2-11, IGLV2-14, IGLV2-23, IGLV2-8, IGLV3-1, IGLV3-19, IGLV3-21, IGLV3-25, IGLV3-27, IGLV6-57, IGLV7-43, NCK1, PLCG1, PLCG2, SH3KBP1, SOS1, V1-11, V1-13, V1-16, V1-20, V1-3, V1-5, V1-7, V1-9, V2-11, V2-15, V2-17, V2-19, V2-8, V3-2, V3-3, V3-4, V4-1, V4-2, V4-6, V5-1, V5-4, V5-6, VAV1.
IGLC2 acts on and is acted on by [catalysis, shared input] IGKC, IGKV1-12, IGKV1-16, IGKV1-17, IGKV1-33, IGKV1-39, IGKV1-5, IGKV1D-12, IGKV1D-16, IGKV2-29, IGKV2-30, IGKV2D-28, IGKV2D-30, IGKV2D-40, IGKV3-11, IGKV3-15, IGKV3-20, IGKV3D-20, IGKV4-1, IGKV5-2, IGLC1, IGLC3, IGLC6, IGLC7, IGLV.
IGLC2 inhibits (-) and is acted on by [catalysis, inhibition, same complex] LYN.
IGLC2 inhibits (-) and is acted on by [catalysis, inhibition] BLK, FYN.
IGLC2 is acted on by [activation] CRP.
IGLC2 is acted on by [catalysis, inhibition, same complex, shared input] SYK.
IGLC2 is acted on by [catalysis] FGR, HCK, SRC, YES1.
IGLC2 is functionally linked, without direction, to [same complex, same reaction, shared input] CD22, PTPN6.
IGLC2 is functionally linked, without direction, to [same complex, shared input] CRK, DOCK1, ELMO1, ELMO2, FCAMR, FCER1A, FCER1G, FCGR2B, MS4A2, PIK3CA, PIK3CB, PIK3R1, PIK3R2, SERPING1.
IGLC2 is functionally linked, without direction, to [same complex] AMBP, C1R, C1S, IGHA1, IGHA2, IGHE, JCHAIN.
IGLC2 is functionally linked, without direction, to [shared input] ACTR2, ACTR3, ARPC1A, ARPC1B, ARPC2, ARPC3, ARPC4, ARPC5, MYH2, MYO1C.